tRNA-specific adenosine deaminase 2 (gene DEADC1, UniProt Q5E9J7, BMDBP01061)

Organism: Bos taurus
Type: enzyme
EC: 3.5.4.33
General function: Nucleotide transport and metabolism
Specific function: Probably participates in deamination of adenosine-34 to inosine in many tRNAs.

Associated metabolites:
Zinc